Proposed pathological mechanisms of MuSK autoantibodies at the NMJ
Myasthenia Gravis With Antibodies Against Muscle Specific Kinase: An Update on Clinical Features, Pathophysiology and Treatment. Michelangelo Cao, et al. Front Mol Neurosci. 2020;13:159. PMC7492727, F4

Proposed pathological mechanisms of MuSK autoantibodies at the NMJ. (A) In MuSK-MG, autoantibodies of the IgG4 subclass bind to the ectodomain of MuSK preventing its interaction with LRP4 and therefore block down-stream signaling. The phosphorylation cascade is therefore inhibited causing the ultimate dispersal of AChR clusters. Loss of retrograde signaling mediated by LRP4 may also explain the absence of presynaptic adaptive increase of ACh vesicles observed in MuSK-MG animal models which are otherwise characteristic in AChR-MG. (B) Block of ColQ-MuSK binding by MuSK autoantibodies has been proposed to be a pathogenic mechanism that may lead to a loss of AChE from the ECM at the NMJ. (C) Divalent binding of commercial or cloned (monospecific) MuSK antibodies has been proposed to cause MuSK dimerization and activation, leading to ectopic, extra-synaptic AChR clusters. These would not participate in neuromuscular transmission as they would lack adjacent motoneuron terminals. For the formation of ectopic AChR clusters, AChR may also be recruited from synapses thus depleting the NMJ from AChR. (D) In vivo MuSK antibodies (IgG1–3) may recruit C1q and activate the classical complement pathway, causing complement-mediated damage at the NMJ. (E) MuSK antibodies could also cross-link MuSK and lead to increased internalization of MuSK, thus effectively depleting MuSK from the muscle membrane and cause a loss of agrin-LRP4-MuSK-DOK7 signal transduction.

Candidate Homo sapiens genes, from OCR of the figure and alias matching: ACHE, MUSK, ACE, DOK7, ACR
